small toxic polypeptide LdrA/B/C/D
KEGG ortholog K18862
Symbol: ldrA_B_C_D

## Genes in model organisms
Escherichia coli K-12 MG1655: ldrA, ldrB, ldrC, ldrD
